Mitochondrial fatty acid beta-oxidation in Rattus norvegicus (Rat)

Class: Lipid metabolism

Member: Long-chain specific acyl-CoA dehydrogenase, mitochondrial, gene Acadl, UniProt P15650, EC 1.3.8.8, 1.3.8.7
  a long-chain 2,3-saturated fatty acyl-CoA + oxidized [electron-transfer flavoprotein] + H(+) => a long-chain (2E)-enoyl-CoA + reduced [electron-transfer flavoprotein] [RHEA:17721] PMID:15466478, PMID:3968063
  a medium-chain 2,3-saturated fatty acyl-CoA + oxidized [electron-transfer flavoprotein] + H(+) => a medium-chain (2E)-enoyl-CoA + reduced [electron-transfer flavoprotein] [RHEA:14477]
  docosanoyl-CoA + oxidized [electron-transfer flavoprotein] + H(+) => (2E)-docosenoyl-CoA + reduced [electron-transfer flavoprotein] [RHEA:47228]
  eicosanoyl-CoA + oxidized [electron-transfer flavoprotein] + H(+) => (2E)-eicosenoyl-CoA + reduced [electron-transfer flavoprotein] [RHEA:47236]
  octadecanoyl-CoA + oxidized [electron-transfer flavoprotein] + H(+) => (2E)-octadecenoyl-CoA + reduced [electron-transfer flavoprotein] [RHEA:47240] PMID:3968063
  oxidized [electron-transfer flavoprotein] + hexadecanoyl-CoA + H(+) => (2E)-hexadecenoyl-CoA + reduced [electron-transfer flavoprotein] [RHEA:43448] PMID:3968063
  tetradecanoyl-CoA + oxidized [electron-transfer flavoprotein] + H(+) => (2E)-tetradecenoyl-CoA + reduced [electron-transfer flavoprotein] [RHEA:47316] PMID:15466478, PMID:3968063
  dodecanoyl-CoA + oxidized [electron-transfer flavoprotein] + H(+) => (2E)-dodecenoyl-CoA + reduced [electron-transfer flavoprotein] [RHEA:47296] PMID:3968063
  decanoyl-CoA + oxidized [electron-transfer flavoprotein] + H(+) => (2E)-decenoyl-CoA + reduced [electron-transfer flavoprotein] [RHEA:48176] PMID:3968063
  octanoyl-CoA + oxidized [electron-transfer flavoprotein] + H(+) => (2E)-octenoyl-CoA + reduced [electron-transfer flavoprotein] [RHEA:48180] PMID:3968063
  hexanoyl-CoA + oxidized [electron-transfer flavoprotein] + H(+) => (2E)-hexenoyl-CoA + reduced [electron-transfer flavoprotein] [RHEA:43464]
  (5E)-tetradecenoyl-CoA + oxidized [electron-transfer flavoprotein] + H(+) => (2E,5E)-tetradecadienoyl-CoA + reduced [electron-transfer flavoprotein] [RHEA:49828] PMID:15466478, PMID:3968063
  (13Z)-docosenoyl-CoA + oxidized [electron-transfer flavoprotein] + H(+) => (2E,13Z)-docosadienoyl-CoA + reduced [electron-transfer flavoprotein] [RHEA:83051]
  (11Z)-eicosenoyl-CoA + oxidized [electron-transfer flavoprotein] + H(+) => (2E,11Z)-eicosadienoyl-CoA + reduced [electron-transfer flavoprotein] [RHEA:83055]
  oxidized [electron-transfer flavoprotein] + (9Z)-octadecenoyl-CoA + H(+) => (2E,9Z)-octadecadienoyl-CoA + reduced [electron-transfer flavoprotein] [RHEA:47300] PMID:3968063
  (7Z)-hexadecenoyl-CoA + oxidized [electron-transfer flavoprotein] + H(+) => (2E,7Z)-hexadecadienoyl-CoA + reduced [electron-transfer flavoprotein] [RHEA:47432]
  (5Z)-tetradecenoyl-CoA + oxidized [electron-transfer flavoprotein] + H(+) => (2E,5Z)-tetradecadienoyl-CoA + reduced [electron-transfer flavoprotein] [RHEA:47448] PMID:15466478, PMID:3968063
  (11Z)-octadecenoyl-CoA + oxidized [electron-transfer flavoprotein] + H(+) => (2E,11Z)-octadecadienoyl-CoA + reduced [electron-transfer flavoprotein] [RHEA:83023]
  (9Z)-hexadecenoyl-CoA + oxidized [electron-transfer flavoprotein] + H(+) => (2E,9Z)-hexadecadienoyl-CoA + reduced [electron-transfer flavoprotein] [RHEA:47304]
  (7Z)-tetradecenoyl-CoA + oxidized [electron-transfer flavoprotein] + H(+) => (2E,7Z)-tetradecadienoyl-CoA + reduced [electron-transfer flavoprotein] [RHEA:82939]
  (5Z)-dodecenoyl-CoA + oxidized [electron-transfer flavoprotein] + H(+) => (2E,5Z)-dodecadienoyl-CoA + reduced [electron-transfer flavoprotein] [RHEA:82951]
  (6Z)-hexadecenoyl-CoA + oxidized [electron-transfer flavoprotein] + H(+) => (2E,6Z)-hexadecadienoyl-CoA + reduced [electron-transfer flavoprotein] [RHEA:83155]
  (4Z)-tetradecenoyl-CoA + oxidized [electron-transfer flavoprotein] + H(+) => (2E,4Z)-tetradecadienoyl-CoA + reduced [electron-transfer flavoprotein] [RHEA:83159]
  (6Z)-octadecenoyl-CoA + oxidized [electron-transfer flavoprotein] + H(+) => (2E,6Z)-octadecadienoyl-CoA + reduced [electron-transfer flavoprotein] [RHEA:83207]
  (4Z)-hexadecenoyl-CoA + oxidized [electron-transfer flavoprotein] + H(+) => (2E,4Z)-hexadecadienoyl-CoA + reduced [electron-transfer flavoprotein] [RHEA:83223]
  (11Z)-docosenoyl-CoA(4-) + oxidized [electron-transfer flavoprotein] + H(+) => (2E,11Z)-docosadienoyl-CoA + reduced [electron-transfer flavoprotein] [RHEA:83291]
  (9Z)-eicosenoyl-CoA + oxidized [electron-transfer flavoprotein] + H(+) => (2E,9Z)-eicosadienoyl-CoA + reduced [electron-transfer flavoprotein] [RHEA:83335]
  (7Z)-octadecenoyl-CoA + oxidized [electron-transfer flavoprotein] + H(+) => (2E,7Z)-octadecadienoyl-CoA + reduced [electron-transfer flavoprotein] [RHEA:83371]
  (5Z)-hexadecenoyl-CoA + oxidized [electron-transfer flavoprotein] + H(+) => (2E,5Z)-hexadecadienoyl-CoA + reduced [electron-transfer flavoprotein] [RHEA:83387]
  (9Z,12Z)-octadecadienoyl-CoA + oxidized [electron-transfer flavoprotein] + H(+) => (2E,9Z,12Z)-octadecatrienoyl-CoA + reduced [electron-transfer flavoprotein] [RHEA:48188]
  (7Z,10Z)-hexadecadienoyl-CoA + oxidized [electron-transfer flavoprotein] + H(+) => (2E,7Z,10Z)-hexadecatrienoyl-CoA + reduced [electron-transfer flavoprotein] [RHEA:84463]
  (5Z,8Z)-tetradecadienoyl-CoA + oxidized [electron-transfer flavoprotein] + H(+) => (2E,5Z,8Z)-tetradecatrienoyl-CoA + reduced [electron-transfer flavoprotein] [RHEA:84467]
  (6Z)-dodecenoyl-CoA + oxidized [electron-transfer flavoprotein] + H(+) => (2E,6Z)-dodecadienoyl-CoA + reduced [electron-transfer flavoprotein] [RHEA:84471]
  (4Z)-decenoyl-CoA(4-) + oxidized [electron-transfer flavoprotein] + H(+) => (2E,4Z)-decadienoyl-CoA + reduced [electron-transfer flavoprotein] [RHEA:84475]
  (9Z,12Z,15Z)-octadecatrienoyl-CoA + oxidized [electron-transfer flavoprotein] + H(+) => (2E,9Z,12Z,15Z)-octadecatetraenoyl-CoA + reduced [electron-transfer flavoprotein] [RHEA:84595]
  (7Z,10Z,13Z)-hexadecatrienoyl-CoA + oxidized [electron-transfer flavoprotein] + H(+) => (2E,7Z,10Z,13Z)-hexadecatetraenoyl-CoA + reduced [electron-transfer flavoprotein] [RHEA:84599]
  (5Z,8Z,11Z)-tetradecatrienoyl-CoA + oxidized [electron-transfer flavoprotein] + H(+) => (2E,5Z,8Z,11Z)-tetradecatetraenoyl-CoA + reduced [electron-transfer flavoprotein] [RHEA:84603]
  (6Z,9Z)-dodecadienoyl-CoA + oxidized [electron-transfer flavoprotein] + H(+) => (2E,6Z,9Z)-dodecatrienoyl-CoA + reduced [electron-transfer flavoprotein] [RHEA:84607]
  (4Z,7Z)-decadienoyl-CoA + oxidized [electron-transfer flavoprotein] + H(+) => (2E,4Z,7Z)-decatrienoyl-CoA + reduced [electron-transfer flavoprotein] [RHEA:84611]
  (6Z,9Z,12Z)-octadecatrienoyl-CoA + oxidized [electron-transfer flavoprotein] + H(+) => (2E,6Z,9Z,12Z)-octadecatetraenoyl-CoA + reduced [electron-transfer flavoprotein] [RHEA:84619]
  (4Z,7Z,10Z)-hexadecatrienoyl-CoA + oxidized [electron-transfer flavoprotein] + H(+) => (2E,4Z,7Z,10Z)-hexadecatetraenoyl-CoA + reduced [electron-transfer flavoprotein] [RHEA:84623]
  (6Z,9Z,12Z,15Z)-octadecatetraenoyl-CoA + oxidized [electron-transfer flavoprotein] + H(+) => (2E,6Z,9Z,12Z,15Z)-octadecapentaenoyl-CoA + reduced [electron-transfer flavoprotein] [RHEA:85107]
  (4Z,7Z,10Z,13Z)-hexadecatetraenoyl-CoA + oxidized [electron-transfer flavoprotein] + H(+) => (2E,4Z,7Z,10Z,13Z)-hexadecapentaenoyl-CoA + reduced [electron-transfer flavoprotein] [RHEA:85123]
  Cofactors: FAD
  Regulation: Inhibited by crotonyl-CoA, 2-octenoyl-CoA and 2-hexadecenoyl-CoA.
  Location: Mitochondrion matrix
  Function: Catalyzes the first of the four reactions of the mitochondrial fatty acid beta-oxidation (FAO) pathway, which consists in the proR-proR stereospecific alpha, beta-dehydrogenation of fatty acyl-CoA thioesters using the electron transfer flavoprotein (ETF) as their physiologic electron acceptor, resulting in the formation of trans-2-enoyl-CoA ((2E)-enoyl-CoA) (PubMed:3968063). The mitochondrial FAO pathway is the major energy-producing process in tissues and is performed through cycles of four consecutive reactions (PubMed:3968063). Each FAO cycle shortens the fatty acyl-CoA by two carbons, yielding one acetyl-CoA (for the citric acid cycle), one FADH(2), and one NADH (which donate electrons to the respiratory chain for ATP production) (By similarity) (PubMed:3968063). Among the different mitochondrial acyl-CoA dehydrogenases, long-chain specific acyl-CoA dehydrogenase activity overlaps with that of ACADV and ACAD9, acting on saturated and unsaturated acyl-CoAs with 6 to 24 carbons with a preference for 8 to 18 carbons long primary chains (PubMed:15466478, PubMed:3968063). Can use (4Z,7Z,10Z,13Z,16Z,19Z)-docosahexaenoate as substrate in vitro (which is not primarily used for energy but mainly beta-oxidized in the peroxisomes). In addition, based on its established catalytic mechanism, and combined genetic interaction or mutant phenotype evidence, it is predicted to act also on substrates that have not been tested experimentally but are metabolized by mitochondrial FAO, including long-chain unsaturated fatty acids such as linoleate (9Z,12Z-octadecadienoate), linolenate (9Z,12Z,15Z-octadecatrienoate), and others. Plays a primary role in FAO in tissues where it is the main long-chain ACAD expressed. Probably responsible for beta-oxidation of bulky substrates including branched chain fatty acyl-CoAs and sterol derivatives thanks to its enlarged substrate-binding cavity (By similarity).
  Evidence for the pathway: curator inference (PMID:3968063)
Member: Medium-chain specific acyl-CoA dehydrogenase, mitochondrial, gene Acadm, UniProt P08503, EC 1.3.8.7
  a medium-chain 2,3-saturated fatty acyl-CoA + oxidized [electron-transfer flavoprotein] + H(+) => a medium-chain (2E)-enoyl-CoA + reduced [electron-transfer flavoprotein] [RHEA:14477] PMID:3968063
  pentanoyl-CoA + oxidized [electron-transfer flavoprotein] + H(+) => (2E)-pentenoyl-CoA + reduced [electron-transfer flavoprotein] [RHEA:43456] PMID:3968063
  hexanoyl-CoA + oxidized [electron-transfer flavoprotein] + H(+) => (2E)-hexenoyl-CoA + reduced [electron-transfer flavoprotein] [RHEA:43464] PMID:3968063
  octanoyl-CoA + oxidized [electron-transfer flavoprotein] + H(+) => (2E)-octenoyl-CoA + reduced [electron-transfer flavoprotein] [RHEA:48180] PMID:3968063
  decanoyl-CoA + oxidized [electron-transfer flavoprotein] + H(+) => (2E)-decenoyl-CoA + reduced [electron-transfer flavoprotein] [RHEA:48176] PMID:3968063
  dodecanoyl-CoA + oxidized [electron-transfer flavoprotein] + H(+) => (2E)-dodecenoyl-CoA + reduced [electron-transfer flavoprotein] [RHEA:47296] PMID:3968063
  tetradecanoyl-CoA + oxidized [electron-transfer flavoprotein] + H(+) => (2E)-tetradecenoyl-CoA + reduced [electron-transfer flavoprotein] [RHEA:47316]
  oxidized [electron-transfer flavoprotein] + hexadecanoyl-CoA + H(+) => (2E)-hexadecenoyl-CoA + reduced [electron-transfer flavoprotein] [RHEA:43448]
  Cofactors: FAD
  Location: Mitochondrion matrix
  Function: Medium-chain specific acyl-CoA dehydrogenase is one of the acyl-CoA dehydrogenases that catalyze the first step of mitochondrial fatty acid beta-oxidation (FAO), breaking down fatty acids into acetyl-CoA and allowing the production of energy from fats (PubMed:3968063). The first step of FAO consists in the proR-proR stereospecific alpha, beta-dehydrogenation of fatty acyl-CoA thioesters using the electron transfer flavoprotein (ETF) as their physiologic electron acceptor, resulting in the formation of trans-2-enoyl-CoA ((2E)-enoyl-CoA) (PubMed:3968063). ETF is the electron acceptor that transfers electrons to the main mitochondrial respiratory chain via ETF-ubiquinone oxidoreductase (ETF dehydrogenase) (By similarity). Among the different mitochondrial acyl-CoA dehydrogenases, medium-chain specific acyl-CoA dehydrogenase has preference for fatty acyl-CoAs with saturated 6 to 12 carbons long primary chains, making it but can also catalyze longer chains such as C14 and C16 (PubMed:3968063).
  Evidence for the pathway: curator inference (PMID:3968063)
Member: Short-chain specific acyl-CoA dehydrogenase, mitochondrial, gene Acads, UniProt P15651, EC 1.3.8.1
  a short-chain 2,3-saturated fatty acyl-CoA + oxidized [electron-transfer flavoprotein] + H(+) = a short-chain (2E)-enoyl-CoA + reduced [electron-transfer flavoprotein] [RHEA:47196] PMID:3968063
  butanoyl-CoA + oxidized [electron-transfer flavoprotein] + H(+) => (2E)-butenoyl-CoA + reduced [electron-transfer flavoprotein] [RHEA:24004] PMID:3968063
  pentanoyl-CoA + oxidized [electron-transfer flavoprotein] + H(+) => (2E)-pentenoyl-CoA + reduced [electron-transfer flavoprotein] [RHEA:43456] PMID:3968063
  hexanoyl-CoA + oxidized [electron-transfer flavoprotein] + H(+) => (2E)-hexenoyl-CoA + reduced [electron-transfer flavoprotein] [RHEA:43464] PMID:3968063
  Cofactors: FAD
  Location: Mitochondrion matrix
  Evidence for the pathway: curator inference (PMID:3968063)
Member: Short/branched chain specific acyl-CoA dehydrogenase, mitochondrial, gene Acadsb, UniProt P70584, EC 1.3.8.1, 1.3.8.5
  a short-chain 2,3-saturated fatty acyl-CoA + oxidized [electron-transfer flavoprotein] + H(+) => a short-chain (2E)-enoyl-CoA + reduced [electron-transfer flavoprotein] [RHEA:47196] PMID:12855692, PMID:6874697, PMID:8660691
  2-methylbutanoyl-CoA + oxidized [electron-transfer flavoprotein] + H(+) => (2E)-2-methylbut-2-enoyl-CoA + reduced [electron-transfer flavoprotein] [RHEA:43780] PMID:6874697, PMID:8660691
  (2S)-2-methylbutanoyl-CoA + oxidized [electron-transfer flavoprotein] + H(+) => (2E)-2-methylbut-2-enoyl-CoA + reduced [electron-transfer flavoprotein] [RHEA:48256] PMID:12855692, PMID:6874697, PMID:8660691
  (2R)-2-methylbutanoyl-CoA + oxidized [electron-transfer flavoprotein] + H(+) => ethylacryloyl-CoA + reduced [electron-transfer flavoprotein] [RHEA:65296] PMID:6874697, PMID:8660691
  2-methylpropanoyl-CoA + oxidized [electron-transfer flavoprotein] + H(+) => 2-methylpropenoyl-CoA + reduced [electron-transfer flavoprotein] [RHEA:44180] PMID:12855692, PMID:6874697, PMID:8660691
  valproyl-CoA + oxidized [electron-transfer flavoprotein] + H(+) => (2E)-2-propylpent-2-enoyl-CoA + reduced [electron-transfer flavoprotein] [RHEA:65344] PMID:8660691
  butanoyl-CoA + oxidized [electron-transfer flavoprotein] + H(+) => (2E)-butenoyl-CoA + reduced [electron-transfer flavoprotein] [RHEA:24004] PMID:6874697, PMID:8660691
  hexanoyl-CoA + oxidized [electron-transfer flavoprotein] + H(+) => (2E)-hexenoyl-CoA + reduced [electron-transfer flavoprotein] [RHEA:43464] PMID:12855692
  Cofactors: FAD
  Regulation: Inhibited by N-ethylmaleimide, hydroxymercuribenzoate, methyl mercury iodide and heavy metals such as Hg2+, Cu2+, and Ag2+.
  Location: Mitochondrion matrix
  Function: Short and branched chain specific acyl-CoA dehydrogenase that catalyzes the proR-proR stereospecific alpha,beta-dehydrogenation of fatty acyl-CoA thioesters using the electron transfer flavoprotein (ETF) as their physiologic electron acceptor, resulting in the formation of trans-2-enoyl-CoA ((2E)-enoyl-CoA) (PubMed:12855692, PubMed:6874697, PubMed:8660691). Among the different mitochondrial acyl-CoA dehydrogenases, acts specifically on short and branched chain acyl-CoA derivatives such as (S)-2-methylbutyryl-CoA as well as short straight chain acyl-CoAs such as butyryl-CoA (butanoyl-CoA) (PubMed:12855692, PubMed:6874697, PubMed:8660691). Plays an important role in the metabolism of L-isoleucine by catalyzing the dehydrogenation of 2-methylbutyryl-CoA, one of the steps of the L-isoleucine catabolic pathway (By similarity). Can also act on valproyl-CoA, a metabolite of valproic acid, an antiepileptic drug (PubMed:8660691).
  Evidence for the pathway: experimental (PMID:6874697, PMID:8660691)
Member: Very long-chain specific acyl-CoA dehydrogenase, mitochondrial, gene Acadvl, UniProt P45953, EC 1.3.8.9, 1.3.8.8
  a long-chain 2,3-saturated fatty acyl-CoA + oxidized [electron-transfer flavoprotein] + H(+) => a long-chain (2E)-enoyl-CoA + reduced [electron-transfer flavoprotein] [RHEA:17721] PMID:1730632, PMID:8034667
  a very-long-chain 2,3-saturated fatty acyl-CoA + oxidized [electron-transfer flavoprotein] + H(+) => a very-long-chain (2E)-enoyl-CoA + reduced [electron-transfer flavoprotein] [RHEA:19181] PMID:1730632
  tetracosanoyl-CoA + oxidized [electron-transfer flavoprotein] + H(+) => (2E)-tetracosenoyl-CoA + reduced [electron-transfer flavoprotein] [RHEA:47232] PMID:1730632
  docosanoyl-CoA + oxidized [electron-transfer flavoprotein] + H(+) => (2E)-docosenoyl-CoA + reduced [electron-transfer flavoprotein] [RHEA:47228] PMID:1730632
  eicosanoyl-CoA + oxidized [electron-transfer flavoprotein] + H(+) => (2E)-eicosenoyl-CoA + reduced [electron-transfer flavoprotein] [RHEA:47236] PMID:1730632
  octadecanoyl-CoA + oxidized [electron-transfer flavoprotein] + H(+) => (2E)-octadecenoyl-CoA + reduced [electron-transfer flavoprotein] [RHEA:47240] PMID:1730632, PMID:8034667
  oxidized [electron-transfer flavoprotein] + hexadecanoyl-CoA + H(+) => (2E)-hexadecenoyl-CoA + reduced [electron-transfer flavoprotein] [RHEA:43448] PMID:1730632, PMID:8034667
  tetradecanoyl-CoA + oxidized [electron-transfer flavoprotein] + H(+) => (2E)-tetradecenoyl-CoA + reduced [electron-transfer flavoprotein] [RHEA:47316] PMID:1730632
  dodecanoyl-CoA + oxidized [electron-transfer flavoprotein] + H(+) => (2E)-dodecenoyl-CoA + reduced [electron-transfer flavoprotein] [RHEA:47296] PMID:1730632
  (13Z)-docosenoyl-CoA + oxidized [electron-transfer flavoprotein] + H(+) => (2E,13Z)-docosadienoyl-CoA + reduced [electron-transfer flavoprotein] [RHEA:83051]
  (11Z)-eicosenoyl-CoA + oxidized [electron-transfer flavoprotein] + H(+) => (2E,11Z)-eicosadienoyl-CoA + reduced [electron-transfer flavoprotein] [RHEA:83055]
  oxidized [electron-transfer flavoprotein] + (9Z)-octadecenoyl-CoA + H(+) => (2E,9Z)-octadecadienoyl-CoA + reduced [electron-transfer flavoprotein] [RHEA:47300]
  (7Z)-hexadecenoyl-CoA + oxidized [electron-transfer flavoprotein] + H(+) => (2E,7Z)-hexadecadienoyl-CoA + reduced [electron-transfer flavoprotein] [RHEA:47432]
  (5Z)-tetradecenoyl-CoA + oxidized [electron-transfer flavoprotein] + H(+) => (2E,5Z)-tetradecadienoyl-CoA + reduced [electron-transfer flavoprotein] [RHEA:47448]
  (11Z)-octadecenoyl-CoA + oxidized [electron-transfer flavoprotein] + H(+) => (2E,11Z)-octadecadienoyl-CoA + reduced [electron-transfer flavoprotein] [RHEA:83023]
  (9Z)-hexadecenoyl-CoA + oxidized [electron-transfer flavoprotein] + H(+) => (2E,9Z)-hexadecadienoyl-CoA + reduced [electron-transfer flavoprotein] [RHEA:47304]
  (7Z)-tetradecenoyl-CoA + oxidized [electron-transfer flavoprotein] + H(+) => (2E,7Z)-tetradecadienoyl-CoA + reduced [electron-transfer flavoprotein] [RHEA:82939]
  (5Z)-dodecenoyl-CoA + oxidized [electron-transfer flavoprotein] + H(+) => (2E,5Z)-dodecadienoyl-CoA + reduced [electron-transfer flavoprotein] [RHEA:82951]
  (6Z)-hexadecenoyl-CoA + oxidized [electron-transfer flavoprotein] + H(+) => (2E,6Z)-hexadecadienoyl-CoA + reduced [electron-transfer flavoprotein] [RHEA:83155]
  (4Z)-tetradecenoyl-CoA + oxidized [electron-transfer flavoprotein] + H(+) => (2E,4Z)-tetradecadienoyl-CoA + reduced [electron-transfer flavoprotein] [RHEA:83159]
  (6Z)-octadecenoyl-CoA + oxidized [electron-transfer flavoprotein] + H(+) => (2E,6Z)-octadecadienoyl-CoA + reduced [electron-transfer flavoprotein] [RHEA:83207]
  (4Z)-hexadecenoyl-CoA + oxidized [electron-transfer flavoprotein] + H(+) => (2E,4Z)-hexadecadienoyl-CoA + reduced [electron-transfer flavoprotein] [RHEA:83223]
  (11Z)-docosenoyl-CoA(4-) + oxidized [electron-transfer flavoprotein] + H(+) => (2E,11Z)-docosadienoyl-CoA + reduced [electron-transfer flavoprotein] [RHEA:83291]
  (9Z)-eicosenoyl-CoA + oxidized [electron-transfer flavoprotein] + H(+) => (2E,9Z)-eicosadienoyl-CoA + reduced [electron-transfer flavoprotein] [RHEA:83335]
  (7Z)-octadecenoyl-CoA + oxidized [electron-transfer flavoprotein] + H(+) => (2E,7Z)-octadecadienoyl-CoA + reduced [electron-transfer flavoprotein] [RHEA:83371]
  (5Z)-hexadecenoyl-CoA + oxidized [electron-transfer flavoprotein] + H(+) => (2E,5Z)-hexadecadienoyl-CoA + reduced [electron-transfer flavoprotein] [RHEA:83387]
  (9Z,12Z)-octadecadienoyl-CoA + oxidized [electron-transfer flavoprotein] + H(+) => (2E,9Z,12Z)-octadecatrienoyl-CoA + reduced [electron-transfer flavoprotein] [RHEA:48188]
  (7Z,10Z)-hexadecadienoyl-CoA + oxidized [electron-transfer flavoprotein] + H(+) => (2E,7Z,10Z)-hexadecatrienoyl-CoA + reduced [electron-transfer flavoprotein] [RHEA:84463]
  (5Z,8Z)-tetradecadienoyl-CoA + oxidized [electron-transfer flavoprotein] + H(+) => (2E,5Z,8Z)-tetradecatrienoyl-CoA + reduced [electron-transfer flavoprotein] [RHEA:84467]
  (6Z)-dodecenoyl-CoA + oxidized [electron-transfer flavoprotein] + H(+) => (2E,6Z)-dodecadienoyl-CoA + reduced [electron-transfer flavoprotein] [RHEA:84471]
  (4Z)-decenoyl-CoA(4-) + oxidized [electron-transfer flavoprotein] + H(+) => (2E,4Z)-decadienoyl-CoA + reduced [electron-transfer flavoprotein] [RHEA:84475]
  (9Z,12Z,15Z)-octadecatrienoyl-CoA + oxidized [electron-transfer flavoprotein] + H(+) => (2E,9Z,12Z,15Z)-octadecatetraenoyl-CoA + reduced [electron-transfer flavoprotein] [RHEA:84595]
  (7Z,10Z,13Z)-hexadecatrienoyl-CoA + oxidized [electron-transfer flavoprotein] + H(+) => (2E,7Z,10Z,13Z)-hexadecatetraenoyl-CoA + reduced [electron-transfer flavoprotein] [RHEA:84599]
  (5Z,8Z,11Z)-tetradecatrienoyl-CoA + oxidized [electron-transfer flavoprotein] + H(+) => (2E,5Z,8Z,11Z)-tetradecatetraenoyl-CoA + reduced [electron-transfer flavoprotein] [RHEA:84603]
  (6Z,9Z)-dodecadienoyl-CoA + oxidized [electron-transfer flavoprotein] + H(+) => (2E,6Z,9Z)-dodecatrienoyl-CoA + reduced [electron-transfer flavoprotein] [RHEA:84607]
  (4Z,7Z)-decadienoyl-CoA + oxidized [electron-transfer flavoprotein] + H(+) => (2E,4Z,7Z)-decatrienoyl-CoA + reduced [electron-transfer flavoprotein] [RHEA:84611]
  (6Z,9Z,12Z)-octadecatrienoyl-CoA + oxidized [electron-transfer flavoprotein] + H(+) => (2E,6Z,9Z,12Z)-octadecatetraenoyl-CoA + reduced [electron-transfer flavoprotein] [RHEA:84619]
  (4Z,7Z,10Z)-hexadecatrienoyl-CoA + oxidized [electron-transfer flavoprotein] + H(+) => (2E,4Z,7Z,10Z)-hexadecatetraenoyl-CoA + reduced [electron-transfer flavoprotein] [RHEA:84623]
  (6Z,9Z,12Z,15Z)-octadecatetraenoyl-CoA + oxidized [electron-transfer flavoprotein] + H(+) => (2E,6Z,9Z,12Z,15Z)-octadecapentaenoyl-CoA + reduced [electron-transfer flavoprotein] [RHEA:85107]
  (4Z,7Z,10Z,13Z)-hexadecatetraenoyl-CoA + oxidized [electron-transfer flavoprotein] + H(+) => (2E,4Z,7Z,10Z,13Z)-hexadecapentaenoyl-CoA + reduced [electron-transfer flavoprotein] [RHEA:85123]
  Cofactors: FAD
  Location: Mitochondrion inner membrane; Peripheral membrane protein
  Evidence for the pathway: experimental (PMID:1730632, PMID:8034667)
Member: (3R)-3-hydroxyacyl-CoA dehydrogenase, gene Hsd17b8, UniProt Q6MGB5, EC 1.1.1.n12, 1.1.1.62, 1.1.1.239
  a (3R)-3-hydroxyacyl-CoA + NAD(+) => a 3-oxoacyl-CoA + NADH + H(+) [RHEA:32711]
  17beta-estradiol + NAD(+) <=> estrone + NADH + H(+) [RHEA:24612]
  testosterone + NAD(+) => androst-4-ene-3,17-dione + NADH + H(+) [RHEA:14929]
  17beta-hydroxy-5alpha-androstan-3-one + NAD(+) => 5alpha-androstan-3,17-dione + NADH + H(+) [RHEA:41992]
  Location: Mitochondrion matrix
  Evidence for the pathway: by similarity
